MIR614 (Homo sapiens): relations recorded in Comparative Toxicogenomics Database

MIR614 is affected by decabromodiphenyl ether [PMID 34166751]; progesterone [PMID 22950660].